Aflatoxin biosynthesis in Rothia mucilaginosa ATCC 25296
Subsystem of iRM23NL: Genome-scale metabolic model of Rothia mucilaginosa DSM20746 (BioModels MODEL2310240001), a genome-scale metabolic model of Rothia mucilaginosa ATCC 25296. It holds 1 reaction.

1. Acetyl-CoA carboxylase (ACCOAC), EC 6.4.1.2
   Acetyl-CoA + ATP + Bicarbonate → ADP + H+ + Malonyl CoA + Phosphate  (cytosol)